FGF17: pathway-derived functional interactions
Reactome functional interaction network. Organism: Homo sapiens.

- FGF17 acts on [activation, catalysis] HRAS, KRAS, NRAS.
- FGF17 acts on [catalysis, same complex, shared input] RPS27A, UBA52, UBB, UBC.
- FGF17 acts on and is acted on by [activation, catalysis, shared input] FGF2.
- FGF17 acts on and is acted on by [catalysis, same complex, shared input] FGFR2, FGFR3, FGFR4, FRS2.
- FGF17 acts on and is acted on by [catalysis, shared input] FGF1, FGF10, FGF16, FGF18, FGF19, FGF20, FGF22, FGF23, FGF3, FGF4, FGF5, FGF6, FGF7, FGF8, FGF9, KLB.
- FGF17 is acted on by [activation] GIPC1, IL1RAP, IL1RL1, IL33, IRAK1, IRAK4, MYD88, TGFBR3, TRAF6.
- FGF17 is acted on by [catalysis] MAPK1, MAPK3.
- FGF17 is functionally linked, without direction, to [activation, inhibition] ANOS1.
- FGF17 is functionally linked, without direction, to [same complex, shared input] CBL, FLRT1, FLRT2, FLRT3, FRS3, GAB1, GRB2, PIK3CA, PIK3R1, PLCG1, PTPN11, SHC1, SOS1.
- FGF17 is functionally linked, without direction, to [same complex] PIK3CB, PIK3R2.
- FGF17 is inhibited by (-) [inhibition, same complex, shared input] FGFR1.